Pathway figure: Candidate pathways supporting phosphoglycolate salvage in C
Paper: Phosphoglycolate salvage in a chemolithoautotroph using the Calvin cycle. Nico J. Claassens, et al. Proc Natl Acad Sci U S A. 2020 Sep 8;117(36):22452-22461. PMC7486775, F1
Text mining of the figure suggests these Homo sapiens genes: PDHA1, PDHA2, PDHB, MAEA, APBA2, C2

Caption: Candidate pathways supporting phosphoglycolate salvage in C. necator; 2PG is first dephosphorylated to glycolate and then oxidized, by the glycolate dehydrogenase complex, to give glyoxylate. Glyoxylate can be further metabolized via four routes: the C2cycle (i.e., the plant phosphoglycolate salvage pathway), the glycerate pathway, the oxalyl-CoA decarboxylation pathway, and malate cycle. The latter two routes completely oxidize glycoxylate to CO2. Note that that malate cycle may also proceed via oxidation of malate to oxaloacetate, which can be converted to pyruvate either directly or via phosphoenolpyruvate. AceB, malate synthase; ApbA2, CoA-acylating glyoxylate dehydrogenase; CbbZ2, CbbZp, 2-phosphoglycolate phosphatase; FdsABDG, formate dehydrogenase complex; Frc, formyl-CoA transferase; Gcl, glyoxylate carboligase; GcvTHP, glycine cleavage systems; GlcDEF, glycolate dehydrogenase complex; GlyA, serine hydroxymethyltransferase; HprA, hydroxypyruvate reductase; Hyi2, hydroxypyruvate isomerase; MaeA, malic enzyme A; MaeB, malic enzyme B; Oxc, oxalyl-CoA decarboxylase; PdhA1,2, PdhB, PdhL, pyruvate dehydrogenase complex; Pgam1,2, phosphoglycerate mutatase; Rubisco, Ribulose-bisphosphate carboxylase/oxygenase; THF, tetrahydrofolate; Tsr, tartronate semialdehyde reductase; TtuD1, glycerate kinase.
